Reaction: NADH + H(+) + echinenone + O2 = 3'-hydroxyechinenone + NAD(+) + H2O
Mass and charge balanced.
Compounds:
- NADH (MNXM10; chebi:57945), C21H27N7O14P2, charge -2, SMILES NC(=O)C1=CN([C@@H]2O[C@H](COP(=O)([O-])OP(=O)([O-])OC[C@H]3O[C@@H](N4C=NC5=C4N=CN=C5N)[C@H](O)[C@@H]3O)[C@@H](O)[C@H]2O)C=CC1
- H(+) (MNXM1; mnx:PROTON), H, charge 1, SMILES [H+]
- echinenone (MNXM3591; chebi:4746), C40H54O, charge 0, SMILES CC1=C(/C=C/C(C)=C/C=C/C(C)=C/C=C/C=C(C)/C=C/C=C(C)/C=C/C2=C(C)C(=O)CCC2(C)C)C(C)(C)CCC1
- O2 (MNXM735438; chebi:15379), O2, charge 0, SMILES O=O
- 3'-hydroxyechinenone (MNXM734802; metacycM:CPD-7861), C40H54O2, charge 0, SMILES CC1=C(/C=C/C(C)=C/C=C/C(C)=C/C=C/C=C(C)/C=C/C=C(C)/C=C/C2=C(C)C(=O)CCC2(C)C)C(C)(C)CC(O)C1
- NAD(+) (MNXM8; chebi:57540), C21H26N7O14P2, charge -1, SMILES NC(=O)C1=CC=C[N+]([C@@H]2O[C@H](COP(=O)([O-])OP(=O)([O-])OC[C@H]3O[C@@H](N4C=NC5=C4N=CN=C5N)[C@H](O)[C@@H]3O)[C@@H](O)[C@H]2O)=C1
- H2O (WATER; mnx:WATER), H2O, charge 0, SMILES [H]O[H]

The same reaction in each source database:
- MetaCyc: echinenone + NADH + H+ + dioxygen => 3'-hydroxyechinenone + NAD+ + H2O
- ModelSEED: NADH + O2 + H+ + Echinenone = H2O + NAD + 3-Hydroxyechinenone

Names: echinenone,NADH:oxygen 3'-oxidoreductase
EC numbers: 1.14.13
Source identifiers: MetaCyc RXN-16455, ModelSEED rxn39821
MetaNetX MNXR149979
